Organism: Homo sapiens
Source: DisGeNet, disease

Members (46):
ACE, AHR, ALDH2, AR, AURKC, BAX, BCL2, CBL, CFTR, CST8, CYP17A1, CYP1A1, DNAAF4, DROSHA, ELOVL2, ENO1, ENO4, ESR1, FSHB, GNAT3, GNRH1, GPX4, HOXD11, KMT2D, LDHC, LHB, LHCGR, MDM2, MTHFR, MTR, MTRR, NANOS2, NOS3, NR5A1, NSUN7, OGG1, POLG, PON1, RAD23B, SELENOP, SOD2, STX2, TAS1R3, TDRD7, TP53, TSC22D3

Category: Male sterility